CHCHD3: innate immunity interactions
Curated in InnateDB. Organism: Homo sapiens.

CHCHD3 interacts with CCDC85B (physical association). pull down, T cell, embryonic kidney cell line, PMID 16189514; affinity chromatography technology, PMID 16189514
EZH2 interacts with CHCHD3 (physical association). anti bait coimmunoprecipitation, epithelial cell, prostate gland, PMID 24457600; affinity chromatography technology, PMID 24457600
RNF2 interacts with CHCHD3 (physical association). anti bait coimmunoprecipitation, epithelial cell, prostate gland, PMID 24457600; affinity chromatography technology, PMID 24457600
SUZ12 interacts with CHCHD3 (physical association). anti bait coimmunoprecipitation, epithelial cell, prostate gland, PMID 24457600; affinity chromatography technology, PMID 24457600